UDP-N-acetyl-D-glucosamine + Paragloboside <=> UDP + G00174
KEGG reaction R06013

Equation:
UDP-N-acetyl-D-glucosamine + Paragloboside <=> UDP + G00174

Enzymes:
* 2.4.1.165 N-acetylneuraminylgalactosylglucosyl-glucoside beta-1,4-N-acetylgalactosaminyltransferase (EC 2.4.1.150)

Comment:
* Same as: R04654
